Reaction: NAD+ + 3-tert-Butylmalate <-> NADH + H+ + CO2 + 2-Hydroxy-4,4-dimethylpentanoate (SABIO-RK)

Escherichia coli: 3-isopropylmalate dehydrogenase (EC 1.1.1.85), leuB (P30125). Source: Purification, catalytic properties and thermostability of 3-isopropylmalate dehydrogenase from Escherichia coli (PMID 9003442).
  - NAD+ + 3-tert-Butylmalate => 2-Hydroxy-4,4-dimethylpentanoate + NADH + H+ + CO2; activated by K+; cofactor Mn2+; recombinant; 40 °C; kcat/Km(3-tert-Butylmalate) 2.6e+04 M^-1 s^-1, kcat 6 s^-1, concentration(Mn2+) 0.0002 M, concentration(3-tert-Butylmalate) 0 to 0.0004 M, Km(3-tert-Butylmalate) 0.000214 M, concentration(K+) 0.3 M, concentration(NAD+) 0.0008 M